Reaction: Sulfamethazine (MNXM1107893) [side 1] = Sulfamethazine (MNXM1107893) [side 2]
Mass and charge balanced. Transport between compartments.
Compounds:
- Sulfamethazine (MNXM1107893; seedM:cpd20785), C12H13N4O2S, charge -1, SMILES CC1=CC(C)=NC([N-]S(=O)(=O)C2=CC=C(N)C=C2)=N1

The same reaction in each source database:
- ModelSEED: Sulfamethazine [inside] = Sulfamethazine [outside]

Names: TrnRxn_cpd20785

Source identifiers: ModelSEED rxn39110
MetaNetX MNXR182718
